Enzyme: flavanone 4-reductase
EC 1.1.1.234
Class: Oxidoreductases > Acting on the CH-OH group of donors > With NAD+ or NADP+ as acceptor
Systematic name: (2S)-flavan-4-ol:NADP+ 4-oxidoreductase

Reaction
(2S)-flavan-4-ol + NADP+ = (2S)-flavanone + NADPH + H+

Reactions in KEGG
(2S)-Flavan-4-ol + NADP+ <=> (2S)-Flavanone + NADPH + H+ (R03827)
Luteoforol + NADP+ <=> Eriodictyol + NADPH + H+ (R04901)
Naringenin + NADPH + H+ <=> Apiforol + NADP+ (R06610)

Substrates
(2S)-flavan-4-ol; NADP+

Products
(2S)-flavanone; NADPH; H+

Pathways
Flavonoid biosynthesis (map00941)

Comment
Involved in the biosynthesis of 3-deoxyanthocyanidins from flavanones such as naringenin or eriodictyol.

Orthologs
bifunctional dihydroflavonol 4-reductase/flavanone 4-reductase (DFR, K13082): Arabidopsis DFR

History
EC 1.1.1.234 created 1992

References
Stich K and Forkmann G. Biosynthesis of 3-deoxyanthocyanins with flower extracts from Sinningia cardinalis. Phytochemistry 27:785-789 (1988)
